MNXR179629: S-FORMYLGLUTATHIONE-HYDROLASE-RXN

Reaction: formate + glutathione = S-formylglutathione
Not balanced or not checked.

The same reaction in each source database:
- ModelSEED rxn31074 (S-FORMYLGLUTATHIONE-HYDROLASE-RXN; reac_1300): S-Formylglutathione = GSH + Formate
